Activation of the NFKB pathway
Forever young: Mechanisms of natural anoxia tolerance and potential links to longevity. Anastasia Krivoruchko, et al. Oxid Med Cell Longev. 2010 May-Jun;3(3):186-198. PMC2952077, F2

Activation of the NFκB pathway. Under normal conditions, the NFκB dimer (composed of the proteins p50 and p65) is retained in the cytoplasm through interaction with its inhibitor protein, IκB. In response to various stimuli, the IκB kinase becomes activated and phosphorylates IκB, thereby targeting it for ubiquitination and subsequent degradation by the proteasome. This leaves NFκB free to move to the nucleus and activate transcription of various target genes.

Possible Homo sapiens genes, matched automatically to the figure's text: CD40, ARHGEF7, ASCC1, H3P40, RELA, SYT1, GORASP1, WNK1, PSMA1, PSMA2, PSMA3, PSMA4, PSMA5, PSMA6, PSMA7, PSMA8, PSMB1, PSMB10, PSMB2, PSMB3, PSMB4, PSMB5, PSMB6, PSMB7, PSMB8, PSMB9, PSMC1, PSMC2, PSMC3, PSMC4, PSMC5, PSMC6, PSMD1, PSMD10, PSMD11, PSMD12, PSMD13, PSMD14, PSMD2, PSMD3, PSMD4, PSMD5, PSMD6, PSMD7, PSMD8, PSMD9, PSME1, PSME2, PSME3, PSMF1, SEM1, USP5
